One subsystem of iAF1260b, a genome-scale metabolic model of Escherichia coli str. K-12 substr. MG1655: 162 reactions and 139 genes.
The model file names no subsystems; reactions are grouped by the subsystem or pathway that their identifiers have in BiGG, VMH, KEGG or MetaCyc, so a group may be only a fragment of its pathway.

reaction | equation | compartment | EC | gene rule | PMID
4-amino-2-methyl-5-phosphomethylpyrimidine synthetase | 5-amino-1-(5-phospho-D-ribosyl)imidazole + H2O + Nicotinamide adenine dinucleotide → 4-Amino-2-methyl-5-phosphomethylpyrimidine + 2 Formate + 3 H+ + Nicotinamide adenine dinucleotide - reduced | cytosol | - | thiC | -
Phosphomethylpyrimidine kinase | 4-Amino-2-methyl-5-phosphomethylpyrimidine + ATP → 2-Methyl-4-amino-5-hydroxymethylpyrimidine diphosphate + ADP | cytosol | 2.7.4.7 | thiD | -
2-Methyl-4-amino-5-hydroxymethylpyrimidine diphosphatase | 2-Methyl-4-amino-5-hydroxymethylpyrimidine diphosphate + H2O → 4-Amino-2-methyl-5-phosphomethylpyrimidine + H+ + Phosphate | cytosol | - | nudJ or cof | -
Thiamine-phosphate diphosphorylase | 2-Methyl-4-amino-5-hydroxymethylpyrimidine diphosphate + 4-Methyl-5-(2-phosphoethyl)-thiazole + H+ → Diphosphate + Thiamin monophosphate | cytosol | 2.5.1.3 | thiE | -
Thiamine-phosphate kinase | ATP + Thiamin monophosphate → ADP + Thiamine diphosphate | cytosol | 2.7.4.16 | thiL | -
2-oxoglutarate decarboxylase | 2-Oxoglutarate + H+ + Thiamine diphosphate → CO2 + Succinate semialdehyde-thiamin diphosphate anion | cytosol | 4.1.1.71 | menD | -
2-succinyl-6-hydroxy-2,4-cyclohexadiene 1-carboxylate synthase | Isochorismate + Succinate semialdehyde-thiamin diphosphate anion → 2-Succinyl-6-hydroxy-2,4-cyclohexadiene-1-carboxylate + Pyruvate + Thiamine diphosphate | cytosol | - | menD | -
O-succinylbenzoate-CoA synthase | 2-Succinyl-6-hydroxy-2,4-cyclohexadiene-1-carboxylate → H2O + O-Succinylbenzoate | cytosol | 4.2.1.113 | menC | -
O-succinylbenzoate-CoA ligase | ATP + Coenzyme A + O-Succinylbenzoate → AMP + Diphosphate + O-Succinylbenzoyl-CoA | cytosol | 6.2.1.26 | menE | -
Naphthoate synthase | O-Succinylbenzoyl-CoA → Coenzyme A + 1,4-Dihydroxy-2-naphthoate | cytosol | 4.1.3.36 | menB | -
1,4-dihydroxy-2-naphthoate octaprenyltransferase | 1,4-Dihydroxy-2-naphthoate + H+ + All-trans-Octaprenyl diphosphate → 2-Demethylmenaquinol 8 + CO2 + Diphosphate | cytosol | 2.5.1.74 | menA | -
S-adenosylmethione:2-demthylmenaquinole methyltransferase (menaquinone 8) | 2-Demethylmenaquinol 8 + S-Adenosyl-L-methionine → S-Adenosyl-L-homocysteine + H+ + Menaquinol 8 | cytosol | 2.1.1.163 | ubiE | -
1-deoxy-D-xylulose 5-phosphate synthase | Glyceraldehyde 3-phosphate + H+ + Pyruvate → CO2 + 1-deoxy-D-xylulose 5-phosphate | cytosol | 2.2.1.7 | dxs | -
1-deoxy-D-xylulose reductoisomerase | 1-deoxy-D-xylulose 5-phosphate + H+ + Nicotinamide adenine dinucleotide phosphate - reduced → 2-C-methyl-D-erythritol 4-phosphate + Nicotinamide adenine dinucleotide phosphate | cytosol | 1.1.1.267 | dxr | -
2-C-methyl-D-erythritol 4-phosphate cytidylyltransferase | 2-C-methyl-D-erythritol 4-phosphate + CTP + H+ → 4-(cytidine 5'-diphospho)-2-C-methyl-D-erythritol + Diphosphate | cytosol | 2.7.7.60 | ispD | -
4-(cytidine 5'-diphospho)-2-C-methyl-D-erythritol kinase | 4-(cytidine 5'-diphospho)-2-C-methyl-D-erythritol + ATP → 2-phospho-4-(cytidine 5'-diphospho)-2-C-methyl-D-erythritol + ADP + H+ | cytosol | 2.7.1.148 | ispE | -
2-C-methyl-D-erythritol 2,4-cyclodiphosphate synthase | 2-phospho-4-(cytidine 5'-diphospho)-2-C-methyl-D-erythritol → 2-C-methyl-D-erythritol 2,4-cyclodiphosphate + CMP | cytosol | 4.6.1.12 | ispF | -
2C-methyl-D-erythritol 2,4 cyclodiphosphate dehydratase | 2-C-methyl-D-erythritol 2,4-cyclodiphosphate + Nicotinamide adenine dinucleotide - reduced → 1-hydroxy-2-methyl-2-(E)-butenyl 4-diphosphate + H2O + Nicotinamide adenine dinucleotide | cytosol | - | ispG | -
1-hydroxy-2-methyl-2-(E)-butenyl 4-diphosphate reductase (dmpp) | 1-hydroxy-2-methyl-2-(E)-butenyl 4-diphosphate + H+ + Nicotinamide adenine dinucleotide - reduced → Dimethylallyl diphosphate + H2O + Nicotinamide adenine dinucleotide | cytosol | 1.17.1.2 | ispH | -
Dimethylallyltranstransferase | Dimethylallyl diphosphate + Isopentenyl diphosphate → Geranyl diphosphate + Diphosphate | cytosol | 2.5.1.1 | ispA | -
Geranyltranstransferase | Geranyl diphosphate + Isopentenyl diphosphate → Farnesyl diphosphate + Diphosphate | cytosol | 2.5.1.10 | ispA | -
Heme O synthase | Farnesyl diphosphate + H2O + Protoheme → Heme O + Diphosphate | cytosol | 2.5.1.- | cyoE | -
Octaprenyl pyrophosphate synthase | Farnesyl diphosphate + 5 Isopentenyl diphosphate → All-trans-Octaprenyl diphosphate + 5 Diphosphate | cytosol | 2.5.1.90 | ispB | -
Hydroxybenzoate octaprenyltransferase | 4-Hydroxybenzoate + All-trans-Octaprenyl diphosphate → 3-Octaprenyl-4-hydroxybenzoate + Diphosphate | cytosol | 2.5.1.39 | ubiA | -
Octaprenyl-hydroxybenzoate decarboxylase | 3-Octaprenyl-4-hydroxybenzoate + H+ → 2-Octaprenylphenol + CO2 | cytosol | 4.1.1.98 | ubiD or ubiX | -
2-Octaprenylphenol hydroxylase | 2-Octaprenylphenol + 0.5 O2 → 2-Octaprenyl-6-hydroxyphenol | cytosol | - | ubiB | -
2-octaprenyl-6-hydroxyphenol methylase | 2-Octaprenyl-6-hydroxyphenol + S-Adenosyl-L-methionine → 2-Octaprenyl-6-methoxyphenol + S-Adenosyl-L-homocysteine + H+ | cytosol | 2.1.1.222 | ubiG | -
2-octaprenyl-6-methoxyphenol hydroxylase | 2-Octaprenyl-6-methoxyphenol + 0.5 O2 → 2-Octaprenyl-6-methoxy-1,4-benzoquinol | cytosol | - | ubiH | -
2-Octaprenyl-6-methoxy-benzoquinol methylase | 2-Octaprenyl-6-methoxy-1,4-benzoquinol + S-Adenosyl-L-methionine → 2-Octaprenyl-3-methyl-6-methoxy- 1,4-benzoquinol + S-Adenosyl-L-homocysteine + H+ | cytosol | 2.1.1.201 | ubiE | -
2-Octaprenyl-3-methyl-6-methoxy-1,4-benzoquinol hydroxylase | 2-Octaprenyl-3-methyl-6-methoxy- 1,4-benzoquinol + 0.5 O2 → 2-Octaprenyl-3-methyl-5-hydroxy-6-methoxy-1,4-benzoquinol | cytosol | - | ubiF | -
3-Dimethylubiquinonol 3-methyltransferase | 2-Octaprenyl-3-methyl-5-hydroxy-6-methoxy-1,4-benzoquinol + S-Adenosyl-L-methionine → S-Adenosyl-L-homocysteine + H+ + Ubiquinol-8 | cytosol | 2.1.1.64 | ubiG | -
2-Octaprenyl-3-methyl-6-methoxy-1,4-benzoquinol hydroxylase (anaerobic) | 2-Octaprenyl-3-methyl-6-methoxy- 1,4-benzoquinol + 2 ATP + 3 H2O + Nicotinamide adenine dinucleotide → 2-Octaprenyl-3-methyl-5-hydroxy-6-methoxy-1,4-benzoquinol + 2 ADP + 3 H+ + Nicotinamide adenine dinucleotide - reduced + 2 Phosphate | cytosol | - | - | -
2-octaprenyl-6-methoxyphenol hydroxylase (anaerobic) | 2-Octaprenyl-6-methoxyphenol + 2 ATP + 3 H2O + Nicotinamide adenine dinucleotide → 2-Octaprenyl-6-methoxy-1,4-benzoquinol + 2 ADP + 3 H+ + Nicotinamide adenine dinucleotide - reduced + 2 Phosphate | cytosol | - | - | -
2-Octaprenylphenol hydroxylase (anaerobic) | 2-Octaprenylphenol + 2 ATP + 3 H2O + Nicotinamide adenine dinucleotide → 2-Octaprenyl-6-hydroxyphenol + 2 ADP + 3 H+ + Nicotinamide adenine dinucleotide - reduced + 2 Phosphate | cytosol | - | - | -
Undecaprenyl diphosphate synthase | Farnesyl diphosphate + 8 Isopentenyl diphosphate → 8 Diphosphate + Undecaprenyl diphosphate | cytosol | 2.5.1.31 | ispU | -
Isopentenyl-diphosphate D-isomerase | Isopentenyl diphosphate ⇌ Dimethylallyl diphosphate | cytosol | 5.3.3.2 | idi | -
1-hydroxy-2-methyl-2-(E)-butenyl 4-diphosphate reductase (ipdp) | 1-hydroxy-2-methyl-2-(E)-butenyl 4-diphosphate + H+ + Nicotinamide adenine dinucleotide - reduced → H2O + Isopentenyl diphosphate + Nicotinamide adenine dinucleotide | cytosol | 1.17.1.2 | ispH | -
Pyridoxine 5'-phosphate synthase | 1-deoxy-D-xylulose 5-phosphate + Nicotinamide adenine dinucleotide + O-Phospho-4-hydroxy-L-threonine → CO2 + 2 H2O + H+ + Nicotinamide adenine dinucleotide - reduced + Pyridoxine 5'-phosphate + Phosphate | cytosol | - | pdxJ and pdxA | -
Pyridoxine 5'-phosphate oxidase (anaerboic | Nicotinamide adenine dinucleotide + Pyridoxine 5'-phosphate → H+ + Nicotinamide adenine dinucleotide - reduced + Pyridoxal 5'-phosphate | cytosol | - | - | -
D-alanine transaminase | D-Alanine + Pyridoxal 5'-phosphate → Pyridoxamine 5'-phosphate + Pyruvate | cytosol | - | glyA or ltaE | -
Hypothetical enyme | H2O + Pyridoxamine 5'-phosphate → Phosphate + Pyridoxamine | cytosol | 3.1.3.74 | - | -
Pyridoxamine kinase | ATP + Pyridoxamine → ADP + H+ + Pyridoxamine 5'-phosphate | cytosol | 2.7.1.35 | pdxK | -
Pyridoxamine 5'-phosphate oxidase | H2O + O2 + Pyridoxamine 5'-phosphate → Hydrogen peroxide + Ammonium + Pyridoxal 5'-phosphate | cytosol | 1.4.3.5 | pdxH | -
Alanine transaminase | L-Alanine + Pyridoxal 5'-phosphate → Pyridoxamine 5'-phosphate + Pyruvate | cytosol | - | ltaE or glyA | -
Pyridoxal 5-phosphate phosphatase | H2O + Pyridoxal 5'-phosphate → Phosphate + Pyridoxal | cytosol | 3.1.3.74 | - | -
Pyridoxal kinase | ATP + Pyridoxal → ADP + H+ + Pyridoxal 5'-phosphate | cytosol | 2.7.1.35 | pdxY or pdxK | -
Pyridoxine 5'-phosphate oxidase | O2 + Pyridoxine 5'-phosphate → Hydrogen peroxide + Pyridoxal 5'-phosphate | cytosol | 1.4.3.5 | pdxH | -
Pyridoxine 5-phosphate phosphatase | H2O + Pyridoxine 5'-phosphate → Phosphate + Pyridoxine | cytosol | 3.1.3.74 | - | -
Pyridoxine kinase | ATP + Pyridoxine → ADP + H+ + Pyridoxine 5'-phosphate | cytosol | 2.7.1.35 | pdxK | -
Thiazole phosphate synthesis | ATP + L-Cysteine + 1-deoxy-D-xylulose 5-phosphate + L-Tyrosine → 4-Hydroxy-benzyl alcohol + 4-Methyl-5-(2-phosphoethyl)-thiazole + L-Alanine + AMP + CO2 + H2O + H+ + Diphosphate | cytosol | - | iscS and thiF and thiS and thiI and (thiG and thiH) | -
8-amino-7-oxononanoate synthase | L-Alanine + H+ + Pimeloyl-CoA ⇌ 8-Amino-7-oxononanoate + CO2 + Coenzyme A | cytosol | 2.3.1.47 | bioF | -
Adenosylmethionine-8-amino-7-oxononanoate transaminase | 8-Amino-7-oxononanoate + S-Adenosyl-L-methionine ⇌ S-Adenosyl-4-methylthio-2-oxobutanoate + 7,8-Diaminononanoate | cytosol | 2.6.1.62 | bioA | -
Dethiobiotin synthase | ATP + CO2 + 7,8-Diaminononanoate → ADP + Dethiobiotin + 3 H+ + Phosphate | cytosol | 6.3.3.3 | bioD | -
Biotin synthase | S-Adenosyl-L-methionine + Dethiobiotin + Sulfur → Biotin + 5'-Deoxyadenosine + H+ + L-Methionine | cytosol | 2.8.1.6 | bioB | -
5'-deoxyadenosine nuclosidase | 5'-Deoxyadenosine + H2O → 5'-deoxyribose + Adenine | cytosol | - | mtn | -
Thiamin pyrophosphatase | H2O + Thiamine diphosphate → H+ + Phosphate + Thiamin monophosphate | cytosol | 3.6.1.-, 3.6.1.15 | nudJ | -
Biotin sulfoxide reductase | D-biotin d-sulfoxide + H+ + Nicotinamide adenine dinucleotide - reduced → Biotin + H2O + Nicotinamide adenine dinucleotide | cytosol | - | bisC | -
Biotin sulfoxide reductase | D-biotin d-sulfoxide + H+ + Nicotinamide adenine dinucleotide phosphate - reduced → Biotin + H2O + Nicotinamide adenine dinucleotide phosphate | cytosol | 1.-.-.- | bisC | -
Aspartate 1-decarboxylase | L-Aspartate + H+ → Beta-Alanine + CO2 | cytosol | 4.1.1.15, 4.1.1.11 | panD | -
Pantothenate synthase | Beta-Alanine + ATP + (R)-Pantoate → AMP + H+ + (R)-Pantothenate + Diphosphate | cytosol | 6.3.2.1 | panC | -
Pantothenate kinase | ATP + (R)-Pantothenate → D-4'-Phosphopantothenate + ADP + H+ | cytosol | 2.7.1.33 | coaA | -
Phosphopantothenate-cysteine ligase | D-4'-Phosphopantothenate + CTP + L-Cysteine → N-((R)-4-Phosphopantothenoyl)-L-cysteine + CMP + H+ + Diphosphate | cytosol | 6.3.2.5 | dfp | -
Phosphopantothenoylcysteine decarboxylase | N-((R)-4-Phosphopantothenoyl)-L-cysteine + H+ → CO2 + Pantetheine 4'-phosphate | cytosol | 4.1.1.36 | dfp | -
Pantetheine-phosphate adenylyltransferase | ATP + H+ + Pantetheine 4'-phosphate → Dephospho-CoA + Diphosphate | cytosol | 2.7.7.3 | coaD | -
Dephospho-CoA kinase | ATP + Dephospho-CoA → ADP + Coenzyme A + H+ | cytosol | 2.7.1.24 | coaE | -
Triphosphoribosyl-dephospho-CoA synthase | ATP + Dephospho-CoA → 2'-(5''-triphosphoribosyl)-3'-dephospho-CoA + Adenine | cytosol | 2.4.2.52 | citG | -
L-aspartate oxidase | L-Aspartate + Ubiquinone-8 → H+ + Iminoaspartate + Ubiquinol-8 | cytosol | - | nadB | -
Quinolinate synthase | Dihydroxyacetone phosphate + Iminoaspartate → 2 H2O + Phosphate + Quinolinate | cytosol | 2.5.1.72 | nadA | -
Nicotinate-nucleotide diphosphorylase (carboxylating) | 2 H+ + 5-Phospho-alpha-D-ribose 1-diphosphate + Quinolinate → CO2 + Nicotinate D-ribonucleotide + Diphosphate | cytosol | 2.4.2.19 | nadC | -
Nicotinate-nucleotide dimethylbenzimidazole phosphoribosyltransferase | 5,6-Dimethylbenzimidazole + Nicotinate D-ribonucleotide → N1-(5-Phospho-alpha-D-ribosyl)-5,6-dimethylbenzimidazole + H+ + Nicotinate | cytosol | 2.4.2.21 | cobT | -
Alpha-ribazole 5-phosphate phosphatase | N1-(5-Phospho-alpha-D-ribosyl)-5,6-dimethylbenzimidazole + H2O → Phosphate + N1-(alpha-D-ribosyl)-5,6-dimethylbenzimidazole | cytosol | 3.1.3.73 | cobC | -
Adenosylcobalamin 5'-phosphate synthase | Adenosine-GDP-cobinamide + N1-(alpha-D-ribosyl)-5,6-dimethylbenzimidazole → Adenosylcobalamin + GMP + H+ | cytosol | 2.7.8.26 | cobS | -
Cob(I)alamin adenosyltransferase | ATP + Cob(I)alamin + H+ ⇌ Adenosylcobalamin + Inorganic triphosphate | cytosol | 2.5.1.17 | btuR | -
Cobinamide adenyltransferase | ATP + Cobinamide + H+ ⇌ Adenosyl cobinamide + Inorganic triphosphate | cytosol | 2.5.1.17 | btuR | -
Adenosyl cobinamide kinase | Adenosyl cobinamide + ATP → Adenosyl cobinamide phosphate + ADP + H+ | cytosol | 2.7.1.156 | cobU | -
Adenosyl cobinamide phosphate guanyltransferase | Adenosyl cobinamide phosphate + GTP + H+ → Adenosine-GDP-cobinamide + Diphosphate | cytosol | 2.7.7.62 | cobU | -
Nicotinic acid mononucleotide pyrophosphorylase | ATP + H2O + Nicotinate + 5-Phospho-alpha-D-ribose 1-diphosphate → ADP + Nicotinate D-ribonucleotide + Phosphate + Diphosphate | cytosol | 6.3.4.21 | pncB | -
L-aspartate oxidase | L-Aspartate + Menaquinone 8 → H+ + Iminoaspartate + Menaquinol 8 | cytosol | - | nadB | -
L-aspartate oxidase | L-Aspartate + Fumarate → H+ + Iminoaspartate + Succinate | cytosol | 1.5.99 | nadB | -
L-aspartate oxidase | L-Aspartate + O2 → Hydrogen peroxide + H+ + Iminoaspartate | cytosol | 1.4.3.16 | nadB | -
Acyl-carrier protein synthase | Apoprotein + Coenzyme A → Acyl carrier protein + H+ + Adenosine 3',5'-bisphosphate | cytosol | 2.7.8.7 | acpT or acpS | -
Chorismate pyruvate lyase | Chorismate → 4-Hydroxybenzoate + Pyruvate | cytosol | 4.1.3.40 | ubiC | -
4-amino-4-deoxychorismate synthase | Chorismate + L-Glutamine → 4-amino-4-deoxychorismate + L-Glutamate | cytosol | 2.6.1.85 | pabA and pabB | -
4-aminobenzoate synthase | 4-amino-4-deoxychorismate → 4-Aminobenzoate + H+ + Pyruvate | cytosol | 4.1.3.38 | pabC | -
Dihydropteroate synthase | 4-Aminobenzoate + 6-hydroxymethyl-dihydropterin pyrophosphate → Dihydropteroate + Diphosphate | cytosol | 2.5.1.15 | folP | -
Dihydrofolate synthase | ATP + Dihydropteroate + L-Glutamate → ADP + 7,8-Dihydrofolate + H+ + Phosphate | cytosol | 6.3.2.12, 6.3.2.17 | folC | -
Dihydrofolate reductase | 7,8-Dihydrofolate + H+ + Nicotinamide adenine dinucleotide phosphate - reduced ⇌ Nicotinamide adenine dinucleotide phosphate + 5,6,7,8-Tetrahydrofolate | cytosol | 1.5.1.3 | folA or folM | -
Gamma-glutamylcysteine synthetase | ATP + L-Cysteine + L-Glutamate → ADP + Gamma-L-Glutamyl-L-cysteine + H+ + Phosphate | cytosol | 6.3.2.2 | gshA | -
Glutathione synthetase | ATP + Gamma-L-Glutamyl-L-cysteine + Glycine → ADP + Reduced glutathione + H+ + Phosphate | cytosol | 6.3.2.3 | gshB | -
Formaldehyde glutathione ligase (spontaneous) | Formaldehyde + Reduced glutathione ⇌ Hydroxymethylglutathione | cytosol | 4.4.1.22 | none (spontaneous) | -
Formaldehyde dehydrogenase | Hydroxymethylglutathione + Nicotinamide adenine dinucleotide ⇌ S-Formylglutathione + H+ + Nicotinamide adenine dinucleotide - reduced | cytosol | 1.1.1.284 | frmA | -
S-Formylglutathione hydralase | S-Formylglutathione + H2O → Formate + Reduced glutathione + H+ | cytosol | 3.1.2.12 | yeiG or frmB | -
Glutathione oxidoreductase | Oxidized glutathione + H+ + Nicotinamide adenine dinucleotide phosphate - reduced ⇌ 2 Reduced glutathione + Nicotinamide adenine dinucleotide phosphate | cytosol | 1.8.1.7 | gor | -
Glutamyl-tRNA synthetase | ATP + L-Glutamate + TRNA (Glu) → AMP + L-Glutamyl-tRNA(Glu) + Diphosphate | cytosol | 6.1.1.17, 6.1.1.24 | gltX | -
Glutamyl-tRNA reductase | L-Glutamyl-tRNA(Glu) + H+ + Nicotinamide adenine dinucleotide phosphate - reduced → L-Glutamate 1-semialdehyde + Nicotinamide adenine dinucleotide phosphate + TRNA (Glu) | cytosol | 1.2.1.70 | hemA | -
Glutamate-1-semialdehyde aminotransferase | L-Glutamate 1-semialdehyde ⇌ 5-Amino-4-oxopentanoate | cytosol | 5.4.3.8 | hemL | -
Porphobilinogen synthase | 2 5-Amino-4-oxopentanoate → 2 H2O + H+ + Porphobilinogen | cytosol | 4.2.1.24 | hemB | -
Hydroxymethylbilane synthase | H2O + 4 Porphobilinogen → Hydroxymethylbilane + 4 Ammonium | cytosol | 2.5.1.61, 4.3.1.8 | hemC | -
Uroporphyrinogen-III synthase | Hydroxymethylbilane → H2O + Uroporphyrinogen III | cytosol | 4.2.1.75 | hemD | -
Uroporphyrinogen methyltransferase | 2 S-Adenosyl-L-methionine + Uroporphyrinogen III → 2 S-Adenosyl-L-homocysteine + Dihydrosirohydrochlorin + H+ | cytosol | 2.1.1.107 | cysG or hemX | -
Sirohydrochlorin dehydrogenase (NAD) | Dihydrosirohydrochlorin + Nicotinamide adenine dinucleotide → H+ + Nicotinamide adenine dinucleotide - reduced + Sirohydrochlorin | cytosol | 1.3.1.76 | cysG | -
Sirohydrochlorin ferrochelatase | Fe2+ + Sirohydrochlorin → 3 H+ + Siroheme | cytosol | 4.99.1.4 | cysG | -
Uroporphyrinogen decarboxylase (uroporphyrinogen III) | 4 H+ + Uroporphyrinogen III → 4 CO2 + Coproporphyrinogen III | cytosol | 4.1.1.37 | hemE | -
Coproporphyrinogen oxidase (O2 required) | Coproporphyrinogen III + 2 H+ + O2 → 2 CO2 + 2 H2O + Protoporphyrinogen IX | cytosol | 1.3.3.3 | hemF | -
Protoporphyrinogen oxidase (aerobic) | 1.5 O2 + Protoporphyrinogen IX → 3 H2O + Protoporphyrin | cytosol | 1.3.3.4 | hemG | -
Ferrochelatase | Fe2+ + Protoporphyrin → 2 H+ + Protoheme | cytosol | 4.99.1.1 | hemH | -
Protoporphyrinogen oxidase (anaerobic) | 3 Fumarate + Protoporphyrinogen IX → Protoporphyrin + 3 Succinate | cytosol | 1.3.3.4 | hemG | -
Oxygen Independent coproporphyrinogen-III oxidase | 2 S-Adenosyl-L-methionine + Coproporphyrinogen III → 2 CO2 + 2 5'-Deoxyadenosine + 2 L-Methionine + Protoporphyrinogen IX | cytosol | 1.3.98.3, 1.3.99.22 | hemN | -
O-Phospho-4-hydroxy-L-threonine:2-oxoglutarate aminotransferase | L-Glutamate + 2-Oxo-3-hydroxy-4-phosphobutanoate ⇌ 2-Oxoglutarate + O-Phospho-4-hydroxy-L-threonine | cytosol | 2.6.1.52 | serC | -
4-Hydroxy-L-threonine synthase | H2O + O-Phospho-4-hydroxy-L-threonine → 4-Hydroxy-L-threonine + Phosphate | cytosol | 4.2.3.1 | thrC | -
3,4-Dihydroxy-2-butanone-4-phosphate synthase | D-Ribulose 5-phosphate → 3,4-dihydroxy-2-butanone 4-phosphate + Formate + H+ | cytosol | 4.1.99.12 | ribB | -
Riboflavin synthase | 4-(1-D-Ribitylamino)-5-aminouracil + 3,4-dihydroxy-2-butanone 4-phosphate → 6,7-Dimethyl-8-(1-D-ribityl)lumazine + 2 H2O + Phosphate | cytosol | 2.5.1.9, 2.5.1.78 | ribC | -
Riboflavin synthase | 2 6,7-Dimethyl-8-(1-D-ribityl)lumazine → 4-(1-D-Ribitylamino)-5-aminouracil + Riboflavin | cytosol | 2.5.1.9 | ribE | -
Flavin reductase | H+ + Nicotinamide adenine dinucleotide phosphate - reduced + Riboflavin → Nicotinamide adenine dinucleotide phosphate + Reduced riboflavin | cytosol | 1.5.1.41, 1.5.1.30 | (cysI and cysJ) or fre | -
Flavin reductase (NAD) | H+ + Nicotinamide adenine dinucleotide - reduced + Riboflavin → Nicotinamide adenine dinucleotide + Reduced riboflavin | cytosol | 1.5.1.41, 1.5.1.36 | fre | -
Riboflavin kinase | ATP + Riboflavin → ADP + FMN + H+ | cytosol | 2.7.1.26 | ribF | -
FMN adenylyltransferase | ATP + FMN + H+ → Flavin adenine dinucleotide oxidized + Diphosphate | cytosol | 2.7.7.2 | ribF | -
FMN reductase | FMN + H+ + Nicotinamide adenine dinucleotide - reduced → Reduced FMN + Nicotinamide adenine dinucleotide | cytosol | 1.5.1.41, 1.5.1.42, 1.5.1.36, 1.5.1.39, 1.5.1.- | fre or ssuE | -
FMN reductase | FMN + H+ + Nicotinamide adenine dinucleotide phosphate - reduced → Reduced FMN + Nicotinamide adenine dinucleotide phosphate | cytosol | 1.5.1.38, 1.5.1.39, 1.5.1.- | ssuE or (cysJ and cysI) or fre | -
2,3-dihydroxybenzoylserine hydrolase | 2,3-dihydroxybenzoylserine + H2O → 2,3-Dihydroxybenzoate + L-Serine | cytosol | - | - | -
2,3-dihydro-2,3-dihydroxybenzoate dehydrogenase | 2,3-Dihydro-2,3-dihydroxybenzoate + Nicotinamide adenine dinucleotide ⇌ 2,3-Dihydroxybenzoate + H+ + Nicotinamide adenine dinucleotide - reduced | cytosol | 1.3.1.28 | entA | -
2,3-dihydroxybenzoate adenylate synthase | 2,3-Dihydroxybenzoate + ATP + H+ → (2,3-Dihydroxybenzoyl)adenylate + Diphosphate | cytosol | 2.7.7.58 | entE | -
Enterochelin synthase | 3 (2,3-Dihydroxybenzoyl)adenylate + 3 L-seryl-AMP → 6 AMP + Enterochelin + 9 H+ | cytosol | - | entD | -
(L-seryl)adenylate synthase | ATP + H+ + L-Serine ⇌ Diphosphate + L-seryl-AMP | cytosol | - | entF | -
1-Deoxy-D-xylulose kinase | ATP + 1-deoxy-D-xylulose → ADP + 1-deoxy-D-xylulose 5-phosphate + H+ | cytosol | 2.7.1 | xylB | -
Erythrose 4-phosphate dehydrogenase | D-Erythrose 4-phosphate + H2O + Nicotinamide adenine dinucleotide ⇌ 4-Phospho-D-erythronate + 2 H+ + Nicotinamide adenine dinucleotide - reduced | cytosol | 1.2.1.72 | epd | -
Erythronate 4-phosphate (4per) dehydrogenase | 4-Phospho-D-erythronate + Nicotinamide adenine dinucleotide ⇌ H+ + Nicotinamide adenine dinucleotide - reduced + 2-Oxo-3-hydroxy-4-phosphobutanoate | cytosol | 1.1.1.290 | pdxB | -
FAD reductase | Flavin adenine dinucleotide oxidized + H+ + Nicotinamide adenine dinucleotide - reduced → Flavin adenine dinucleotide reduced + Nicotinamide adenine dinucleotide | cytosol | 1.5.1.37, 1.5.1.36, 1.5.1.45 | fre | -
FAD reductase | Flavin adenine dinucleotide oxidized + H+ + Nicotinamide adenine dinucleotide phosphate - reduced → Flavin adenine dinucleotide reduced + Nicotinamide adenine dinucleotide phosphate | cytosol | 1.5.1.45, 1.5.1.30 | cysI and cysJ | -
Fe(III) reduction | Flavin adenine dinucleotide reduced + 2 Iron (Fe3+) → Flavin adenine dinucleotide oxidized + 2 Fe2+ + 2 H+ | cytosol | - | fre | -
GDP diphosphokinase | ATP + GDP → AMP + H+ + Guanosine 3',5'-bis(diphosphate) | cytosol | 2.7.6.5 | relA or spoT | -
Guanosine-3',5'-bis(diphosphate) 3'-diphosphatase | H2O + Guanosine 3',5'-bis(diphosphate) → GDP + Diphosphate | cytosol | 3.1.7.2 | spoT | -
Glutathione hydralase (periplasmic) | Reduced glutathione + H2O → Cys Gly + L-Glutamate | periplasm | 3.4.19.13 | ggt | -
GTP cyclohydrolase I | GTP + H2O → 2-Amino-4-hydroxy-6-(erythro-1,2,3-trihydroxypropyl)dihydropteridine triphosphate + Formate + H+ | cytosol | 3.5.4.16 | folE | -
Dihydroneopterin triphosphate pyrophosphatase | 2-Amino-4-hydroxy-6-(erythro-1,2,3-trihydroxypropyl)dihydropteridine triphosphate + H2O → Dihydroneopterin monophosphate + H+ + Diphosphate | cytosol | 3.6.1.67 | nudB or mutT | -
Dihydroneopterin monophosphate dephosphorylase | Dihydroneopterin monophosphate + H2O → Dihydroneopterin + Phosphate | cytosol | 3.6.1.- | - | -
Dihydroneopterin aldolase reversible | Dihydroneopterin → 6-hydroxymethyl dihydropterin + Glycolaldehyde | cytosol | 4.1.2.25 | folB | -
6-hydroxymethyl-dihydropterin pyrophosphokinase | 6-hydroxymethyl dihydropterin + ATP → 6-hydroxymethyl-dihydropterin pyrophosphate + AMP + H+ | cytosol | 2.7.6.3 | folK | -
Dihydroneopterin triphosphate 2'-epimerase | 2-Amino-4-hydroxy-6-(erythro-1,2,3-trihydroxypropyl)dihydropteridine triphosphate ⇌ Dihydromonapterin-triphosphate | cytosol | 5.1.99. | folX | -
GTP cyclohydrolase II (25drapp) | GTP + 3 H2O → 2,5-Diamino-6-(ribosylamino)-4-(3H)-pyrimidinone 5'-phosphate + Formate + 2 H+ + Diphosphate | cytosol | 3.5.4.25 | ribA | -
Diaminohydroxyphosphoribosylaminopryrimidine deaminase (25drapp) | 2,5-Diamino-6-(ribosylamino)-4-(3H)-pyrimidinone 5'-phosphate + H2O + H+ → 5-Amino-6-(5'-phosphoribosylamino)uracil + Ammonium | cytosol | 3.5.4.26 | ribD | -
5-amino-6-(5-phosphoribosylamino)uracil reductase | 5-Amino-6-(5'-phosphoribosylamino)uracil + H+ + Nicotinamide adenine dinucleotide phosphate - reduced → 5-Amino-6-(5'-phosphoribitylamino)uracil + Nicotinamide adenine dinucleotide phosphate | cytosol | 1.1.1.193 | ribD | -
Pyrimidine phosphatase | 5-Amino-6-(5'-phosphoribitylamino)uracil + H2O → 4-(1-D-Ribitylamino)-5-aminouracil + Phosphate | cytosol | 3.1.3.104, 3.1.3.- | - | -
GTP diphosphokinase | ATP + GTP → AMP + Guanosine 3'-diphosphate 5'-triphosphate + H+ | cytosol | 2.7.6.5 | relA | -
Guanosine-5'-triphosphate,3'-diphosphate diphosphatase | Guanosine 3'-diphosphate 5'-triphosphate + H2O → H+ + Phosphate + Guanosine 3',5'-bis(diphosphate) | cytosol | 3.6.1.40, 3.6.1.11 | gpp | -
Hydroxymethylpyrimidine kinase (ATP) | 4-Amino-5-hydroxymethyl-2-methylpyrimidine + ATP → 4-Amino-2-methyl-5-phosphomethylpyrimidine + ADP + H+ | cytosol | 2.7.1.49 | pdxK or thiD | -
Hydroxyethylthiazole kinase | 4-Methyl-5-(2-hydroxyethyl)-thiazole + ATP → 4-Methyl-5-(2-phosphoethyl)-thiazole + ADP + H+ | cytosol | 2.7.1.50 | thiM | -
Isochorismate synthase | Chorismate ⇌ Isochorismate | cytosol | 5.4.4.2 | menF | -
Isochorismatase | H2O + Isochorismate → 2,3-Dihydro-2,3-dihydroxybenzoate + Pyruvate | cytosol | 3.3.2.1 | entB | -
Isochorismate synthase | Chorismate → Isochorismate | cytosol | 5.4.4.2 | entC | -
3-methyl-2-oxobutanoate hydroxymethyltransferase | 3-Methyl-2-oxobutanoate + H2O + 5,10-Methylenetetrahydrofolate → 2-Dehydropantoate + 5,6,7,8-Tetrahydrofolate | cytosol | 2.1.2.11 | panB | -
2-dehydropantoate 2-reductase | 2-Dehydropantoate + H+ + Nicotinamide adenine dinucleotide phosphate - reduced → Nicotinamide adenine dinucleotide phosphate + (R)-Pantoate | cytosol | 1.1.1.169 | ilvC or panE | -
NAD diphosphatase | H2O + Nicotinamide adenine dinucleotide → AMP + 2 H+ + NMN | cytosol | 3.6.1.22, 3.6.1.9 | ligA or nudC | -
NMN nucleosidase | H2O + NMN → H+ + Nicotinamide + Alpha-D-Ribose 5-phosphate | cytosol | 3.2.2.14 | - | -
Nicotinamidase | H2O + Nicotinamide → Nicotinate + Ammonium | cytosol | 3.5.1.19 | pncA | -
Nicotinamide-nucleotide adenylyltransferase | ATP + H+ + NMN → Nicotinamide adenine dinucleotide + Diphosphate | cytosol | 2.7.7.18, 2.7.7.1 | nadD or nadR | -
Nicotinamide-nucleotide amidase | H2O + NMN → Ammonium + Nicotinate D-ribonucleotide | cytosol | 3.5.1.42 | - | -
NAD kinase | ATP + Nicotinamide adenine dinucleotide → ADP + H+ + Nicotinamide adenine dinucleotide phosphate | cytosol | 2.7.1.23 | nadK | -
NAD nucleosidase | H2O + Nicotinamide adenine dinucleotide → ADPribose + H+ + Nicotinamide | cytosol | 3.5.1.-, 3.2.2.5, 3.2.2.6 | - | -
NADP phosphatase | H2O + Nicotinamide adenine dinucleotide phosphate → Nicotinamide adenine dinucleotide + Phosphate | cytosol | 3.1.3.2, 3.1.3.-, 3.1.3.1 | - | -
NAD synthase (nh3) | ATP + Deamino-NAD+ + Ammonium → AMP + H+ + Nicotinamide adenine dinucleotide + Diphosphate | cytosol | 6.3.5.1, 6.3.1.5 | nadE | -
Thiamine kinase | ATP + Thiamin → ADP + H+ + Thiamin monophosphate | cytosol | 2.7.1.89 | thiK | -

Genes: nudJ, cof, cobU, thrC, mtn, glyA, ltaE, bioF, ribD, bioA, ubiE, thiC, bisC, bioB, panD, nadB, btuR, acpT, acpS, ispE, ubiC, hemF, hemN, pabC, pabA, pabB, ribB, bioD, entA, nudB, mutT, entE, cobS, coaE, ilvC, panE, folA, folM, folC, menA, folB, folP, folX, dxr, dxs, xylB, epd, ispA, ispH, ubiG, entD, fre, cysI, cysJ, frmA, hemH, ribF, ssuE, hemL, relA, spoT, gshA, hemA, gltX, gor, ggt, gshB, folE, ribA, gpp, ubiA, hemC, pdxK, thiD, cyoE, folK, thiM, menF, entC, entB, idi, ispG, ispF, ispD, panB, ligA, nudC, nadK, nadE, pncB, pncA, cobT, nadC, nadD, nadR, menB, ispB, serC, ubiF, ubiH, ubiD, ubiX, ubiB, menD, panC, pdxB, pdxH, pdxJ, pdxA, coaA, hemB, dfp, hemG, coaD, pdxY, nadA, cobC, ribC, ribE, entF, yeiG, frmB, cysG, menE, menC, ispU, hemX, hemD, hemE, iscS, thiF, thiS, thiI, thiG, thiH, thiK, thiL, thiE, citG

Subsystem: Cofactor and Prosthetic Group Biosynthesis